Reaction: H2O + Dansyl-Ala-Arg <-> L-Arginine + Dansyl-Ala (SABIO-RK)
MetaNetX Reaction: MNXR131258

Homo sapiens: carboxypeptidase M (EC 3.4.17.12).
  H2O + Dansyl-Ala-Arg => Dansyl-Ala + L-Arginine; recombinant; kcat/Km(Dansyl-Ala-Arg) 8.678e+04 M^-1 s^-1, Km(Dansyl-Ala-Arg) 5.9e-05 ± 5e-07 M, kcat 5.12 ± 0.25 s^-1
  Dansyl-Ala-Arg + H2O => Dansyl-Ala + L-Arginine; Km(Dansyl-Ala-Arg) 5.7e-05 M, kcat 6.62 s^-1
Homo sapiens: carboxypeptidase M (EC 3.4.17.12), CPM (P14384). Source: Effect of mutation of two critical glutamic acid residues on the activity and stability of human carboxypeptidase M and characterization of its signal for glycosylphosphatidylinositol anchoring (PMID 12457462).
  Dansyl-Ala-Arg + H2O => L-Arginine + Dansyl-Ala; tissue placenta
  Dansyl-Ala-Arg + H2O => Dansyl-Ala + L-Arginine; tissue placenta
  Dansyl-Ala-Arg + H2O => L-Arginine + Dansyl-Ala; tissue placenta; activated by NaCl
  Dansyl-Ala-Arg + H2O => Dansyl-Ala + L-Arginine; tissue placenta; inhibited by 2-Mercaptomethyl-3-guanidinoethylthiopropanoic acid; rate law Inhibition; recombinant; Ki(2-Mercaptomethyl-3-guanidinoethylthiopropanoic acid) 2e-09 M
Homo sapiens: carboxypeptidase M (EC 3.4.17.12), CPM (P14384). Source: Enhanced Co2+ activation and inhibitor binding of carboxypeptidase M at low pH. Similarity to carboxypeptidase H (enkephalin convertase) (PMID 2775217).
  H2O + Dansyl-Ala-Arg => L-Arginine + Dansyl-Ala; tissue placenta; inhibited by Guanidinoethyl mercaptosuccinic acid
  Dansyl-Ala-Arg + H2O => Dansyl-Ala + L-Arginine; tissue placenta; inhibited by Guanidinoethyl mercaptosuccinic acid
  H2O + Dansyl-Ala-Arg => Dansyl-Ala + L-Arginine; tissue placenta; inhibited by Guanidinoethyl mercaptosuccinic acid